Candidate Homo sapiens genes, from OCR of the figure and alias matching: SHC1, MAPK3, SHC3, AKT2, NOS3, AKT1, SHC4, MAPK1, AKT3, IRS1, EDN1, SHC2, CASP14

Caption: . Diagrammatic representation of proposed mechanisms of interaction between eNOS deficiency, metabolic stress and insulin-dependent signaling pathway in coronary endothelial cells.
Paper: Partial Deletion of eNOS Gene Causes Hyperinsulinemic State, Unbalance of Cardiac Insulin Signaling Pathways and Coronary Dysfunction Independently of High Fat Diet. Cecilia Vecoli, et al. PLoS One. 2014;9(8):e104156. PMC4122412, Figure 8
Pathway figure: Partial Deletion of eNOS Gene Causes Hyperinsulinemic State, Unbalance of Cardiac Insulin Signaling Pathways and Coronary Dysfunction Independently of High Fat Diet
